5,6-dimethylbenzimidazole biosynthesis I (aerobic) (MetaCyc pathway)

6 reactions in ModelSEED biochemistry, ordered through shared intermediates.

1. ATP + Riboflavin <=> ADP + FMN + H+
  ATP:riboflavin 5'-phosphotransferase, rxn00392; EC 2.7.1.26; dG'0 4.9 +/- 0.8 kcal/mol (eQuilibrator)
2. NAD + FMNH2 <=> NADH + FMN + H+
  FMNH2:NAD+ oxidoreductase, rxn03974; EC 1.5.1.-, 1.5.1.29, 1.5.1.39, 1.5.1.41, 1.5.1.42
3. NADP + FMNH2 <=> NADPH + FMN + H+
  FMNH2:NADP+ oxidoreductase, rxn03975; EC 1.5.1.-, 1.5.1.29, 1.5.1.38, 1.5.1.39
4. FMNH2 + NAD-P-OR-NOP <=> FMN + H+ + NADH-P-OR-NOP
  FMNH2:NAD(P)+ oxidoreductase, rxn19711; EC 1.5.1.39
5. NADH + O2 + H+ + FMNH2 <=> NAD + D-Erythrose4-phosphate + Dimethylbenzimidazole + UNKNOWN
  BluB, rxn25134; EC 1.14.99.40
6. O2 + FMNH2 => H+ + D-Erythrose4-phosphate + Dimethylbenzimidazole + dialurate
  unnamed reaction, rxn41287; EC 1.13.11.79

Classes: 5,6-Dimethylbenzimidazole Biosynthesis; Adenosylcobalamin de novo Biosynthesis; Adenosylcobamide Biosynthesis; Cobamide de novo Biosynthesis; Cobamide Biosynthesis; Vitamin Biosynthesis; Cofactor, Prosthetic Group, Electron Carrier, and Vitamin Biosynthesis

Contained in: adenosylcobalamin biosynthesis II (aerobic); adenosylcobalamin biosynthesis I (anaerobic)